Regulon: sucA regulon
Species: Burkholderia phymatum STM815
Database: RegPrecise 3
Biological process: Tricarboxylic acid cycle
Regulator family: RF01070
Regulog: sucA - Burkholderia
Regulator type: RNA regulatory element
Size: 3 genes in 1 operons
Method: comparative genomics reconstruction; positions are relative to the first gene's start codon

Regulated operons:
- sucA-sucB-lpdA. Element: CGCGCAATCCGCTAA... at -88 (score 79.9). Genes: sucA (Bphy_1721): 2-oxoglutarate dehydrogenase E1 component (EC 1.2.4.2); sucB (Bphy_1720): Dihydrolipoamide succinyltransferase component (E2) of 2-oxoglutarate dehydrogenase complex (EC 2.3.1.61); lpdA (Bphy_1719): Dihydrolipoamide dehydrogenase of 2-oxoglutarate dehydrogenase (EC 1.8.1.4).
